N-acetylmuramate degradation in Salmonella gallinarum (strain 287/91 / NCTC 13346)

Class: Amino-sugar metabolism

Member: N-acetylmuramic acid 6-phosphate etherase, gene murQ (SG2608), UniProt B5RD39, EC 4.2.1.126
  N-acetyl-D-muramate 6-phosphate + H2O = N-acetyl-D-glucosamine 6-phosphate + (R)-lactate [RHEA:26410]
  Evidence for the pathway: by sequence model
